# formate dehydrogenase-N, alpha subunit
KEGG ortholog K08348
Symbol: fdnG
EC: 1.17.5.3

[Pathways]
- Two-component system (map02020)

[Functional classification]
- KEGG Orthology (KO) > Brite Hierarchies > Protein families: signaling and cellular processes > Transporters
- Enzymes > 1. Oxidoreductases > 1.17  Acting on CH or CH2 groups > 1.17.5  With a quinone or similar compound as acceptor > 1.17.5.3  formate dehydrogenase-N
- Transporters > Other transporters > Transmembrane electron carriers

[Genes in model organisms]
- Escherichia coli K-12 MG1655: fdnG

[Cross-references]
- COG: COG0243
- GO: 0008863
- TC: 5.A.3.2

[References]
- Enoch HG and Lester RL. The purification and properties of formate dehydrogenase and nitrate reductase from Escherichia coli. J Biol Chem 250:6693-705 (1975) PMID:1099093
- Berg BL et al. Nitrate-inducible formate dehydrogenase in Escherichia coli K-12. I. Nucleotide sequence of the fdnGHI operon and evidence that opal (UGA) encodes selenocysteine. J Biol Chem 266:22380-5 (1991) PMID:1834669
